A biochemical reaction

## Equation
3,4-Dihydroxymandelaldehyde + NADP+ + H2O <=> 3,4-Dihydroxymandelate + NADPH + H+

## Compounds
  H2O (C00001, H2O)
  NADPH (C00005, C21H30N7O17P3)
  NADP+ (C00006, C21H29N7O17P3)
  H+ (C00080, H)
  3,4-Dihydroxymandelaldehyde (C05577, C8H8O4)
  3,4-Dihydroxymandelate (C05580, C8H8O5)

## Substrate-product pairs
  NADPH / NADP+ (RC00001)
  3,4-Dihydroxymandelaldehyde / 3,4-Dihydroxymandelate (RC00242)

## Pathways
  Tyrosine metabolism (map00350)
  Metabolic pathways (map01100)

This reaction is 3,4-dihydroxymandelaldehyde:NADP+ oxidoreductase.
KEGG reaction R04883

## Enzymes
  aldehyde dehydrogenase [NAD(P)+] (EC 1.2.1.5)

## Orthologs
  aldehyde dehydrogenase (NAD(P)+) (ALDH3, K00129): human ALDH3A1, ALDH1A3, ALDH3B1, ALDH3B2

## Comment
  see R04882 (NADH)
